Pathway: adenosylcobalamin biosynthesis
Organism: Psychrobacter arcticus (strain DSM 17307 / VKM B-2377 / 273-4)

Class: Cofactor biosynthesis

Sub-pathway: precorrin-2 from uroporphyrinogen III
Step 1 of 1: Siroheme synthase, gene cysG (Psyc_1065), UniProt Q4FSU1, EC 2.1.1.107, 1.3.1.76, 4.99.1.4
  uroporphyrinogen III + 2 S-adenosyl-L-methionine = precorrin-2 + 2 S-adenosyl-L-homocysteine + H(+) [RHEA:32459]
  precorrin-2 + NAD(+) = sirohydrochlorin + NADH + 2 H(+) [RHEA:15613]
  siroheme + 2 H(+) = sirohydrochlorin + Fe(2+) [RHEA:24360]
  Evidence for the pathway: by sequence model

Sub-pathway: sirohydrochlorin from precorrin-2
Step 1 of 1: Siroheme synthase, gene cysG (Psyc_1065), UniProt Q4FSU1, EC 2.1.1.107, 1.3.1.76, 4.99.1.4
  uroporphyrinogen III + 2 S-adenosyl-L-methionine = precorrin-2 + 2 S-adenosyl-L-homocysteine + H(+) [RHEA:32459]
  precorrin-2 + NAD(+) = sirohydrochlorin + NADH + 2 H(+) [RHEA:15613]
  siroheme + 2 H(+) = sirohydrochlorin + Fe(2+) [RHEA:24360]
  Evidence for the pathway: by sequence model
